KCTD4 (potassium channel tetramerisation domain containing 4)
Signalling relations curated in SPIKE. Organism: Homo sapiens.

- Interacts with: FXR2 (IP) [PMID 16189514, 16713569]; KCTD4 (Y2H) [PMID 16189514]; KCTD4 (Y2H) [PMID 16189514]